A compound

## Properties
* Formula: C21H25N3O3
* Exact mass: 367.1896
* Mol weight: 367.44

## Reactions
* Tryprostatin B + [Reduced NADPH---hemoprotein reductase] + Oxygen <=> this compound + [Oxidized NADPH---hemoprotein reductase] + H2O (R10321, EC 1.14.14.118, 1.14.13.176)
* S-Adenosyl-L-methionine + this compound <=> S-Adenosyl-L-homocysteine + Tryprostatin A (R10588, EC 2.1.1.293)

## Pathways
* Staurosporine biosynthesis (map00404)
* Metabolic pathways (map01100)
* Biosynthesis of secondary metabolites (map01110)

## Modules
* Fumitremorgin alkaloid biosynthesis, tryptophan + proline => fumitremorgin C/A (M00786)

This compound is 6-Hydroxytryprostatin B.
KEGG compound C20513
Also called: Desmethyltryprostatin A

## Cross-references
* PubChem: 172232262
